NAA25 (Homo sapiens): relations recorded in HumanCyc
These relations were computed from reaction records, so a cited paper may support only one of the underlying steps.

NAA25 catalyses a step that follows the step catalysed by ABHD14B [PMID 18570629, 31478652]; ACAA1 [PMID 6766863, 11330072, 18570629]; ACAA2 [PMID 18371312, 18570629]; ACAT1 [PMID 5725512, 17371050, 18570629]; ACAT2 [PMID 15733928, 18570629]; ACLY [PMID 18570629, 22718913]; ACSS1 [PMID 18570629]; ACSS2 [PMID 10843999, 18570629]; ACSS3 [PMID 18570629]; ALDH1B1 [PMID 18570629]; ALDH3A1 [PMID 18570629]; ALDH3B1 [PMID 18570629]; ALDH3B2 [PMID 18570629]; ALDH6A1 [PMID 1527093, 18570629]; HADHB [PMID 18570629]; HMGCL [PMID 8027038, 18570629]; HMGCLL1 [PMID 18570629, 22865860]; MLYCD [PMID 10455107, 18570629]; SCP2 [PMID 10706581, 18570629].
NAA25 catalyses a step that precedes the step catalysed by AACS [PMID 18570629]; ABHD14B [PMID 18570629, 31478652]; ACAA1 [PMID 6766863, 11330072, 18570629]; ACAA2 [PMID 18371312, 18570629]; ACAT1 [PMID 5725512, 17371050, 18570629]; ACAT2 [PMID 15733928, 18570629]; ACLY [PMID 18570629, 22718913]; ACSBG1 [PMID 18570629]; ACSBG2 [PMID 18570629]; ACSF3 [PMID 18570629, 21846720]; ACSL1 [PMID 10548543, 18570629]; ACSL3 [PMID 18570629]; ACSL6 [PMID 15655248, 18570629]; ACSM1 [PMID 10434065, 11470804, 18570629]; ACSM3 [PMID 18570629]; ACSM4 [PMID 18570629]; ACSM5 [PMID 18570629]; ACSM6 [PMID 18570629]; ACSS1 [PMID 18570629]; ACSS2 [PMID 10843999, 18570629]; ACSS3 [PMID 18570629]; ALDH1B1 [PMID 18570629]; ALDH3A1 [PMID 18570629]; ALDH3B1 [PMID 18570629]; ALDH3B2 [PMID 18570629].
NAA25 catalyses a step that precedes the step catalysed by ALDH6A1 [PMID 1527093, 10947204, 18570629]; BCKDHA [PMID 2365818, 3718468, 9621512, 18570629]; BCKDHB [PMID 2365818, 3718468, 9621512, 18570629]; CPT1A [PMID 9691089, 18570629]; CPT1B [PMID 9344464, 18570629]; CPT1C [PMID 18570629]; CPT2 [PMID 1528846, 18570629]; DBT [PMID 2365818, 3718468, 9621512, 18570629]; DHTKD1 [PMID 18570629, 23141293]; DLD [PMID 2365818, 3718468, 9621512, 18570629]; HADHB [PMID 7639525, 18570629]; SCP2 [PMID 10706581, 18570629]; SLC27A2 [PMID 10198260, 18570629, 21683154]; SLC27A4 [PMID 15653672, 18570629]; SLC27A5 [PMID 18570629].